MNXR182498: RXNQT-4267.c

Reaction: UDP (MNXM1102128) + H(+) (MNXM1) + 1-18:3-2-18:3-digalactosyldiacylglycerol (MNXM9573) = UDP-alpha-D-galactose (MNXM1104754) + 1,2-di-(9Z,12Z,15Z-octadecatrienoyl)-3-beta-D-galactosyl-sn-glycerol (MNXM62080)
Mass and charge balanced.

The same reaction in each source database:
- ModelSEED rxn37851 (RXNQT-4267.c): UDP-galactose + 1,2-(9Z,12Z,15Z-octadecatrienoyl)-3-O-beta-D-galactosyl-sn-glycerol = UDP + 1,2-(9Z,12Z,15Z-octadecatrienoyl)-3-O-[alpha-D-galactosyl-(1->6)-O-beta-D-galactosyl]-sn-glycerol
